Organism: Campylobacter hominis (strain ATCC BAA-381 / DSM 21671 / CCUG 45161 / LMG 19568 / NCTC 13146 / CH001A)

Member: Fructose-1,6-bisphosphatase class 1, gene fbp (CHAB381_0729), UniProt A7I1B8, EC 3.1.3.11
  beta-D-fructose 1,6-bisphosphate + H2O = beta-D-fructose 6-phosphate + phosphate [RHEA:11064]
  Cofactors: Mg(2+)
  Location: Cytoplasm
  Evidence for the pathway: by sequence model
Member: Triosephosphate isomerase, gene tpiA (CHAB381_0779), UniProt A7I1G2, EC 5.3.1.1
  D-glyceraldehyde 3-phosphate = dihydroxyacetone phosphate [RHEA:18585]
  Location: Cytoplasm
  Evidence for the pathway: by sequence model

Pathway: gluconeogenesis (carbohydrate biosynthesis) in Campylobacter hominis (strain ATCC BAA-381 / DSM 21671 / CCUG 45161 / LMG 19568 / NCTC 13146 / CH001A).
